Curated chemical-gene interactions, Comparative Toxicogenomics Database
Organism: organism not stated

Effects on cell and tissue processes:
- the compound analog results in increased negative regulation of ferroptosis (PMID 34401974)
- the compound results in increased negative regulation of ferroptosis (PMID 34401974)

Compound: ferrostatin-1 (MeSH C573944)
